squalene monooxygenase
KEGG ortholog K00511
Symbol: SQLE, ERG1
EC: 1.14.14.17

## Reactions catalysed
* Squalene + Oxygen + [Reduced NADPH---hemoprotein reductase] <=> (S)-2,3-Epoxysqualene + [Oxidized NADPH---hemoprotein reductase] + H2O (R02874)
* Squalene + Reduced acceptor + Oxygen <=> (S)-2,3-Epoxysqualene + Acceptor + H2O (R02873)

## Pathways
* Steroid biosynthesis (map00100)
* Sesquiterpenoid and triterpenoid biosynthesis (map00909)
* Metabolic pathways (map01100)
* Biosynthesis of secondary metabolites (map01110)

## Modules
* Cholesterol biosynthesis, FPP => cholesterol (M00101)
* Ergocalciferol biosynthesis, FPP => ergosterol/ergocalciferol (M00102)

## Functional classification
* Enzymes > 1. Oxidoreductases > 1.14  Acting on paired donors, with incorporation or reduction of molecular oxygen > 1.14.14  With reduced flavin or flavoprotein as one donor, and incorporation of one atom of oxygen into the other donor > 1.14.14.17  squalene monooxygenase

## Genes in model organisms
* Homo sapiens (human): SQLE
* Mus musculus (house mouse): Sqle
* Saccharomyces cerevisiae (budding yeast): ERG1
* Arabidopsis thaliana (thale cress): XF1, SQE2, SQE3, SQP2, SQP1, SQE6
* Rattus norvegicus (rat): Sqle
* Danio rerio (zebrafish): sqleb, sqlea
* Schizosaccharomyces pombe (fission yeast): erg1
* Oryza sativa japonica (Japanese rice): 4332152, 4332153

## Cross-references
* GO: 0004506

## References
* He F et al. Molecular cloning and characterization of the gene encoding squalene epoxidase in Panax notoginseng. DNA Seq 19:270-3 (2008) doi:10.1080/10425170701575026
